YPI1 (SGD:S000001899)
Organism: Saccharomyces cerevisiae S288C
Type: Gene Ontology causal activity model

Annotated activities:
- YPI1 acts in intracellular monoatomic ion homeostasis [PMID 22367039]
- YPI1 acts in mitotic spindle assembly checkpoint signaling [PMID 18172024]
- YPI1 acts in regulation of protein localization to nucleus [PMID 17142459]
- YPI1 acts in glycogen metabolic process [PMID 14506263]
- YPI1 has protein phosphatase activator activity [PMID 18172024]
- YPI1 has protein serine/threonine phosphatase inhibitor activity [PMID 14506263]
Other statements:
- YPI1 (located in nucleus) [PMID 18172024]